# probable transcriptional regulator (PA2758)

Organism: Pseudomonas aeruginosa PAO1
Location: Cytoplasmic
General function: regulation of transcription, DNA-templated
Specific function: sequence-specific DNA binding transcription factor activity

## Gene Ontology
Function: sequence-specific DNA binding transcription factor activity
Process: regulation of transcription, DNA-templated